MNXR155684: Glucuronidated bile acid excretion (DCA-3G)

Reaction: deoxycholic acid 3-glucuronide [side 1] + H(+) [side 2] + ADP [side 2] + phosphate [side 2] = deoxycholic acid 3-glucuronide [side 2] + ATP [side 2] + H2O [side 2]
Mass and charge balanced. Transport between compartments.

The same reaction in each source database:
- BiGG DCA3Gte (Glucuronidated bile acid excretion (DCA-3G)): ADP C10H12N5O10P2 [cytosol] + H+ [cytosol] + Phosphate [cytosol] + Deoxycholic acid-3glucuronide, CDA-3G [extracellular] = ATP C10H12N5O13P3 [cytosol] + H2O H2O [cytosol] + Deoxycholic acid-3glucuronide, CDA-3G [cytosol]
- VMH DCA3Gte: Water [cytosol] + ATP [cytosol] + Deoxycholic acid-3glucuronide, CDA-3G [cytosol] => h [cytosol] + ADP [cytosol] + hydrogenphosphate [cytosol] + Deoxycholic acid-3glucuronide, CDA-3G [extracellular]
